# C5a-C6a:X+*-*+O6a:C1c+O5a-C1c+O6a
KEGG reaction class RC01743 (atom-type changes at the reaction centre, the different atoms and the matched atoms)

Substrate-product pairs:
Dichloroacetate / Dichloroacetyl chloride

Reactions:
Dichloroacetyl chloride <=> Dichloroacetate (R07103)
